Heme O biosynthesis in Paracoccus denitrificans (strain Pd 1222)

Class: Porphyrin-containing compound metabolism

Sub-pathway: heme O from protoheme
Step 1 of 1: Protoheme IX farnesyltransferase, gene ctaB (Pden_4320), UniProt A1BA40, EC 2.5.1.141
  heme b + (2E,6E)-farnesyl diphosphate + H2O = Fe(II)-heme o + diphosphate [RHEA:28070]
  Location: Cell inner membrane; Multi-pass membrane protein
  Evidence for the pathway: by sequence model
